MNXR182841: TrnRxn_cpd30654

Reaction: D-Maltose monohydrate (MNXM507490) [side 1] = D-Maltose monohydrate (MNXM507490) [side 2]
Mass and charge balanced. Transport between compartments.

The same reaction in each source database:
- ModelSEED rxn39238 (TrnRxn_cpd30654): D-Maltose monohydrate [inside] = D-Maltose monohydrate [outside]
